Automatic matches of the figure's words to Homo sapiens gene names (unchecked): PDK1, PDK2, MTOR

Caption: Activation of PI3K leads to phosphorylation of the p85 subunit of the PI3K heterodimer, which subsequently activates the catalytic subunit, p110. This phosphorylated heterodimer catalyses the conversion of PIP2 into PIP3. PIP3 mediates the activation of AKT via phosphorylation by PDK-1 at threonine T308 and PDK-2 (mTOR2) at serine residue S473, for maximal AKT activation. Activated AKT then mediates the activation of mTOR, which results in cellular growth, survival, angiogenesis and proliferation.
Paper: Analysis of the PI3K-AKT-mTOR pathway in penile cancer: evaluation of a therapeutically targetable pathway. Anthony Adimonye, et al. Oncotarget. 2018 Mar 23;9(22):16074-16086. PMC5882318, F1
Pathway figure: Analysis of the PI3K-AKT-mTOR pathway in penile cancer: evaluation of a therapeutically targetable pathway
